# Posterior Circulation Transient Ischemic Attack
Organism: Homo sapiens
Source: DisGeNet, disease

Members (10):
1. ADORA1, BAD, C3, CASP9, CYCS, HTRA2, ILK, NDRG2, SOD1, SOD2